Organism: Homo sapiens
Source: CellChatDB complex, pathway

Members (4):
- CLDN1, CLDN11, CLDN2, CLDN3

Category: CLDN